One lipid class (a kind of Fatty acyl-CoAs), from SwissLipids.
SMILES: CC(C)(COP([O-])(=O)OP([O-])(=O)OC[C@H]1O[C@H]([C@H](O)[C@@H]1OP([O-])([O-])=O)n1cnc2c(N)ncnc12)[C@@H](O)C(=O)NCCC(=O)NCCSC(=O)\C=C\[*]

This is (2E)-enoyl-CoAs.